Data on one enzyme class from the literature (BRENDA) (part 2 of 5)
Reaction: phosphoenolpyruvate + UDP-N-acetyl-alpha-D-glucosamine = phosphate + UDP-N-acetyl-3-O-(1-carboxyvinyl)-alpha-D-glucosamine

Metals and ions:
- not affected by K+, Na+, Mg2+, and Mn2+; Enterobacter cloacae [Gunetileke 1968]
- not influenced by NH3+, Ca2+, Mg2+, and Cu2+; Wolbachia sp. [Shahab 2014]
- the enzyme is independent of Mg2+ and Ca2+; Mycolicibacterium smegmatis, Mycobacterium tuberculosis [Xu 2014]
- K+ (highest activity in the presence of K+); Wolbachia sp. [Shahab 2014]
- Na+; Wolbachia sp. [Shahab 2014]

Activators (+):
- dithiothreitol (included in the assay reaction mixture); Enterobacter cloacae, Escherichia coli [Samland 1999, Dai 2002]
- thiol groups (required for activity); Enterobacter cloacae [Gunetileke 1968, Zemell 1975b]

Inhibitors (-):
- inhibitors are identified through computational and in vitro approaches; Fusobacterium nucleatum subsp. nucleatum [Kumar 2017]
- inhibitors derived from 5-sulfonoxy-anthranilic acid obstruct the transition from the open and unliganded to the closed UDP-N-acetylglucosamine liganded form; Enterobacter cloacae [Eschenburg 2005a]
- insight into the catalytic mechanism and covalent inhibition by QM/MM MD simulations; Escherichia coli [Mihalovits 2019]
- no inhibition by UDP-galactose; Escherichia coli [Venkateswaran 1973]
- no inhibition by pyruvate and fluoropyruvate; Enterobacter cloacae [Anwar 1980]
- (+)-6-tuliposide B (25% residual activity at 0.1 mM); Escherichia coli [Shigetomi 2013]
- (+)-6-tuliposide B (35% residual activity at 0.1 mM); Enterobacter cloacae [Shigetomi 2013]
- (+)-tulipalin B (2.5% residual activity at 0.1 mM); Escherichia coli [Shigetomi 2013]
- (+)-tulipalin B (3.3% residual activity at 0.1 mM); Enterobacter cloacae [Shigetomi 2013]
- (+/-)-tulipaline B; Escherichia coli [Hrast 2014]
- (-)-tulipalin B (2.8% residual activity at 0.1 mM); Escherichia coli [Shigetomi 2013]
- (-)-tulipalin B (3.7% residual activity at 0.1 mM); Enterobacter cloacae [Shigetomi 2013]
- (E)-3-fluorophosphoenolpyruvate (formation of 2 reaction intermediates: a covalent phosphofluorolactyl-enzyme adduct and a free phosphofluorolactyl-UDP-GlcNAc tetrahedral adduct; inactivation; kinetics); Escherichia coli [Kim 1995b]
- (E)-3-fluorophosphoenolpyruvate (pseudosubstrate, formation of a tetrahedral intermediate in the reaction pathway, investigation of chirality of the intermediate stereospecifically formed at the active site in D2O); Escherichia coli [Kim 1995a]
- (hydroxymethyl)phosphonic acid (i.e. CID-21680357); Escherichia coli [Boulhissa 2020]
- (S)-2-[2-(naphthalene-1-sulfonylamino)-5-(naphthalene-1-sulfonyloxy)-benzoylamino]-pentanedioic acid (competitive with UDP-N-acetylglucosamine); Enterobacter cloacae [Eschenburg 2005a]
- (S)-2-[2-(naphthalene-1-sulfonylamino)-5-(naphthalene-1-sulfonyloxy)-benzoylamino]-succinic acid; Enterobacter cloacae [Eschenburg 2005a]
- (Z)-3-fluorophosphoenolpyruvate (formation of 2 reaction intermediates: a covalent phosphofluorolactyl-enzyme adduct and a free phosphofluorolactyl-UDP-GlcNAc tetrahedral adduct; inactivation; kinetics); Escherichia coli [Kim 1995b]
- (Z)-3-fluorophosphoenolpyruvate (kinetics, mutant C115D; wild-type and mutant C115D, competitive against phosphoenolpyruvate); Escherichia coli [Kim 1996]
- (Z)-3-fluorophosphoenolpyruvate (pseudosubstrate, formation of a tetrahedral intermediate in the reaction pathway, investigation of chirality of the intermediate stereospecifically formed at the active site in D2O); Escherichia coli [Kim 1995a]
- 1-tuliposide A (potent inhibitor); Enterobacter cloacae, Escherichia coli, Mycobacterium tuberculosis, Pseudomonas aeruginosa, Staphylococcus aureus, Streptococcus pneumoniae [Gautam 2011]
- 1-tuliposide B (potent inhibitor); Enterobacter cloacae, Escherichia coli, Mycobacterium tuberculosis, Pseudomonas aeruginosa, Staphylococcus aureus, Streptococcus pneumoniae [Gautam 2011]
- 2-(4-methylpiperazin-1-yl)-3,4-dihydronaphthalen-1(2H)-one; Escherichia coli, Staphylococcus aureus [Dunsmore 2008, Hrast 2014]
- 2-[4-(2-hydroxyethyl)piperazin-1-yl]-3,4-dihydronaphthalen-1(2H)-one; Escherichia coli, Staphylococcus aureus [Dunsmore 2008]
- 2-[4-(2-hydroxyethyl)piperazin-1-yl]-6,7-dimethoxy-3,4-dihydronaphthalen-1(2H)-one; Escherichia coli, Staphylococcus aureus [Dunsmore 2008]
- 2-bromo-5-[(Z)-2-bromo-2-nitroethenyl]furan; Escherichia coli [Hrast 2014]
- 2-chloro-3-(4-methoxyphenoxy)naphthalene-1,4-dione; Haemophilus influenzae [Han 2013]
- 2-oxo-1,3-benzoxathiol-5-yl (3-chlorophenyl)carbamate; Enterobacter cloacae, Escherichia coli, Mycobacterium tuberculosis, Pseudomonas aeruginosa, Staphylococcus aureus, Streptococcus pneumoniae [Gautam 2011, Miller 2010]
- 2-oxo-1,3-benzoxathiol-5-yl methylcarbamate; Escherichia coli, Staphylococcus aureus [Miller 2010]
- 2-oxo-1,3-benzoxathiol-5-yl pyridine-4-carboxylate; Escherichia coli, Staphylococcus aureus [Miller 2010]
- 2-oxo-1,3-benzoxathiol-6-yl 4-nitrobenzenesulfonate; Escherichia coli, Staphylococcus aureus [Miller 2010]
- 2-oxo-1,3-benzoxathiol-6-yl benzenesulfonate; Enterobacter cloacae, Escherichia coli, Mycobacterium tuberculosis, Pseudomonas aeruginosa, Staphylococcus aureus, Streptococcus pneumoniae [Gautam 2011, Miller 2010]
- 2-oxo-1,3-benzoxathiol-6-yl methanesulfonate; Enterobacter cloacae, Escherichia coli, Mycobacterium tuberculosis, Pseudomonas aeruginosa, Staphylococcus aureus, Streptococcus pneumoniae [Gautam 2011, Miller 2010]
- 2-oxo-1,3-benzoxathiol-6-yl sulfamate; Escherichia coli, Staphylococcus aureus [Miller 2010]
- 3-Bromopyruvate (irreversible, inhibitory effect is increased by UDP-GlcNAc); Enterobacter cloacae [Anwar 1980]
- 3-methylidenedihydrofuran-2(3H)-one (54% residual activity at 0.1 mM); Enterobacter cloacae [Shigetomi 2013]
- 3-methylidenedihydrofuran-2(3H)-one (87% residual activity at 0.1 mM); Escherichia coli [Shigetomi 2013]
- 4,7-dichloro-5-hydroxy-1,3-benzoxathiol-2-one; Enterobacter cloacae, Escherichia coli, Mycobacterium tuberculosis, Pseudomonas aeruginosa, Staphylococcus aureus, Streptococcus pneumoniae [Gautam 2011, Miller 2010, Hrast 2014]
- 5,5'-dithiobis(2-nitrobenzoic acid) (complete inhibition at 0.01 M; i.e. DTNB); Staphylococcus epidermidis [Wickus 1973]
- 5,7-dibromo-6-hydroxy-1,3-benzoxathiol-2-one; Escherichia coli, Staphylococcus aureus [Miller 2010]
- 5-(prop-2-en-1-yloxy)-1,3-benzoxathiol-2-one; Enterobacter cloacae, Escherichia coli, Mycobacterium tuberculosis, Pseudomonas aeruginosa, Staphylococcus aureus, Streptococcus pneumoniae [Gautam 2011, Miller 2010]
- 5-bromo-2-oxo-1,3-benzoxathiol-6-yl phenyl carbonate; Enterobacter cloacae, Escherichia coli, Mycobacterium tuberculosis, Pseudomonas aeruginosa, Staphylococcus aureus, Streptococcus pneumoniae [Gautam 2011]
- 5-hydroxy-1,3-benzoxathiol-2-one; Enterobacter cloacae, Escherichia coli, Mycobacterium tuberculosis, Pseudomonas aeruginosa, Staphylococcus aureus, Streptococcus pneumoniae [Gautam 2011]
- 5-hydroxy-7-(3-methylphenyl)-1,3-benzoxathiol-2-one; Escherichia coli [Miller 2010]
- 5-hydroxy-7-(3-methylphenyl)-1,3-benzoxathiol-2-one (slight inhibition at 0.12 mM); Staphylococcus aureus [Miller 2010]
- 5-hydroxy-7-(4-methoxyphenyl)-1,3-benzoxathiol-2-one; Enterobacter cloacae, Escherichia coli, Mycobacterium tuberculosis, Pseudomonas aeruginosa, Staphylococcus aureus, Streptococcus pneumoniae [Gautam 2011, Miller 2010]
- 5-hydroxy-7-(4-methoxyphenyl)-1,3-benzoxathiol-2-one (slight inhibition at 0.12 mM); Staphylococcus aureus [Miller 2010]
- 5-hydroxybenzo[d][1,3]oxathiol-2-one; Escherichia coli, Staphylococcus aureus [Miller 2010]
- 5-hydroxynaphtho[1,2-d][1,3]oxathiol-2-one; Enterobacter cloacae, Escherichia coli, Mycobacterium tuberculosis, Pseudomonas aeruginosa, Staphylococcus aureus, Streptococcus pneumoniae [Gautam 2011, Miller 2010]
- 5-hydroxynaphtho[2,1-d][1,3]oxathiol-2-one; Escherichia coli, Staphylococcus aureus [Miller 2010]
- 5-methoxy-1,3-benzoxathiole; Escherichia coli [Miller 2010]
- 5-methoxy-1,3-benzoxathiole (slight inhibition at 0.12 mM); Staphylococcus aureus [Miller 2010]
- 5-methoxybenzo[d][1,3]oxathiol-2-one; Escherichia coli, Staphylococcus aureus [Miller 2010]
- 6,7-dimethoxy-2-[4-(2-phenylethyl)piperazin-1-yl]-3,4-dihydronaphthalen-1(2H)-one; Escherichia coli, Staphylococcus aureus [Dunsmore 2008]
- 6-chloro-7-(4-methoxyphenoxy)quinoline-5,8-dione; Haemophilus influenzae [Han 2013]
- 7-(4-fluorophenyl)-5-hydroxy-1,3-benzoxathiol-2-one; Escherichia coli [Miller 2010]
- 7-(4-fluorophenyl)-5-hydroxy-1,3-benzoxathiol-2-one (slight inhibition at 0.12 mM); Staphylococcus aureus [Miller 2010]
- 7-chloro-6-(4-hydroxyphenoxy)quinoline-5,8-dione; Escherichia coli, Haemophilus influenzae [Hrast 2014, Han 2013]
- Aesculin; Acinetobacter baumannii [Kaur 2013]
- Ca2+ (weak); Enterobacter cloacae [Gunetileke 1968]
- carbidopa; Acinetobacter baumannii [Kaur 2013]
- cnicin; Escherichia coli [Hrast 2014]
- cnicin (sesquiterpene lactone. The enzyme catalyzes the formation of a covalent adduct between cnicin and substrate UDP-N-acetylglucosamine via an anti-Michael 1,3-addition of UDP-N-acetylglucosamine to an alpha,beta-unsaturated carbonyl function in cnicin thus forming a noncovalent suicide inhibitor); Escherichia coli [Steinbach 2008]
- cnicine; Enterobacter cloacae, Escherichia coli, Mycobacterium tuberculosis, Pseudomonas aeruginosa, Staphylococcus aureus, Streptococcus pneumoniae [Gautam 2011]
- Co2+; Wolbachia sp. [Shahab 2014]
- Co2+ (metal ions do not enhance the activity of enzymes, activity is inhibited by 10 mM); Escherichia coli [Dube 2010]
- Cpd1; Escherichia coli [Hrast 2014]
- Cu2+ (metal ions do not enhance the activity of enzymes, activity is inhibited by 10 mM); Escherichia coli, Pseudomonas aeruginosa [Dube 2010]
- cynaropicrin; Enterobacter cloacae, Escherichia coli, Mycobacterium tuberculosis, Pseudomonas aeruginosa, Staphylococcus aureus, Streptococcus pneumoniae [Gautam 2011]
- diarylmethane; Enterobacter cloacae, Escherichia coli, Mycobacterium tuberculosis, Pseudomonas aeruginosa, Staphylococcus aureus, Streptococcus pneumoniae [Gautam 2011]
- ebselen; Enterobacter cloacae, Escherichia coli, Mycobacterium tuberculosis, Pseudomonas aeruginosa, Staphylococcus aureus, Streptococcus pneumoniae [Gautam 2011, Hrast 2014]
- ebselen (inhibitor covalently modifies the cysteine residue near the active site-loop of MurA, modification changes the open conformation of MurA to a more closed configuration, when compound is incubated for 30 min with dithiothreitol, its inhibitory activity against Haemophilus influenzae MurA is completely eliminated); Haemophilus influenzae [Jin 2009]
- epi-(+)-6-tuliposide B (17% residual activity at 0.1 mM); Escherichia coli [Shigetomi 2013]
- epi-(+)-6-tuliposide B (19% residual activity at 0.1 mM); Enterobacter cloacae [Shigetomi 2013]
- Fe2+; Wolbachia sp. [Shahab 2014]
- Fe2+ (metal ions do not enhance the activity of enzymes, activity is inhibited by 10 mM); Escherichia coli, Pseudomonas aeruginosa [Dube 2010]
- fosfomycin; Enterobacter cloacae, Bacillus anthracis, Escherichia coli, Staphylococcus aureus, Haemophilus influenzae, Pseudomonas aeruginosa, Aliivibrio fischeri, uncultured bacterium, Mycobacterium tuberculosis, Fusobacterium nucleatum subsp. nucleatum [Krekel 1999, Samland 1999, Kedar 2008, Dunsmore 2008, Jin 2009, Dube 2010, Bensen 2012, Cheng 2013, Babajan 2011, Miller 2010, Zhu 2012, Shigetomi 2013, Han 2013, Kumar 2017]
- fosfomycin (0.01 mM); Enterobacter cloacae [Eschenburg 2005b]
- fosfomycin (50 mM, 3fold inhibition); Acinetobacter baumannii [Sonkar 2017]
- fosfomycin (about 50% residual activity at 50 mM); Wolbachia sp. [Shahab 2014]
- fosfomycin (acting competitively as an analogue of phosphoenolpyruvate); Escherichia coli [Boulhissa 2020]
- fosfomycin (alkylates Cys115); Enterobacter cloacae [Kim 1996]
- fosfomycin (alkylates Cys115; competitive against phosphoenolpyruvate; inhibits the wild-type, mutant C155D is completely resistant; t1/2 for inactivation of the wild-type enzyme: 6 s); Escherichia coli [Kim 1996]
- fosfomycin (binding study by isothermal titration calorimetry; binds covalently to Cys115); Escherichia coli [Dai 2002]
- fosfomycin (binds covalently to Cys115); Escherichia coli, Enterobacter cloacae [Skarzynski 1996, Krekel 2000]
- fosfomycin (despite low level expression during normal growth, murZ expression is strongly induced up to 6fold following exposure to inhibitors of peptidoglycan biosynthesis, minimum inhibitory concentration is 4 mg/ml; the naturally occurring antibiotic, which is an analogue of phosphoenolpyruvate, irreversibly inhibits the majority of MurA enzymes, fosfomycin minimum inhibitory concentration is 8 mg/ml, peptidoglycan content is reduced by approximately 25% following inactivation of murA); Staphylococcus aureus [Blake 2009]
- fosfomycin (enolpyruvyl UDP-GlcNAc synthase is an antimicrobial target that is inhibited by the antibiotic fosfomycin); Escherichia coli [Jackson 2009]
- fosfomycin (irreversible inhibition); Escherichia coli [Hrast 2014]
- fosfomycin (irreversible inhibitor); Enterobacter cloacae, Escherichia coli, Mycobacterium tuberculosis, Pseudomonas aeruginosa, Staphylococcus aureus, Streptococcus pneumoniae [Gautam 2011]
- fosfomycin (irreversible, active site SH-group is involved); Enterobacter cloacae [Anwar 1980]
- fosfomycin (irreversible, alkylation of C115); Enterobacter cloacae [Thomas 2004]
- fosfomycin (more than 90% inhibition at 0.2 mM); Haemophilus influenzae [Han 2011]
- fosfomycin (resistant to fosfomycin inhibition due to exchange of cysteine for aspartate in the active site); Chlamydia trachomatis [McCoy 2003]
- fosfomycin (selectively inhibited by fosfomycin, which forms a covalent bond to the sulfhydryl group of the catalytically relevant Cys115 residue); Enterobacter cloacae, Escherichia coli [Klein 2006]
- HESFWYLPHHQSY (competitive inhibition); Enterobacter cloacae, Escherichia coli, Mycobacterium tuberculosis, Pseudomonas aeruginosa, Staphylococcus aureus, Streptococcus pneumoniae [Gautam 2011, Hrast 2014]
- HESFWYLPHQSY (i.e. PEP 1354. the peptide seems to prevent the closure of the Pro114-123 loop and, consequently, the open-closed transition of the MurA structure); Pseudomonas aeruginosa [Lima 2017]
- Hg2+ (weak); Enterobacter cloacae [Gunetileke 1968]
- imidazole; Enterobacter cloacae, Escherichia coli, Mycobacterium tuberculosis, Pseudomonas aeruginosa, Staphylococcus aureus, Streptococcus pneumoniae [Gautam 2011]
- iodoacetamide (inhibition by alkylation of the active site Cys155, pH-dependent, no alkylation below pH 7.0, maximum alkylation at pH 9.0); Enterobacter cloacae [Krekel 2000]
- iodoacetate; Enterobacter cloacae [Gunetileke 1968]
- methyl 1,4-dihydroxynaphthalene-2-carboxylate; Haemophilus influenzae [Han 2013]
- Mn2+; Wolbachia sp. [Shahab 2014]
- MnCl2 (metal ions do not enhance the activity of enzymes, activity is inhibited by 10 mM); Escherichia coli, Pseudomonas aeruginosa [Dube 2010]
- N-ethylmaleimide; Enterobacter cloacae [Gunetileke 1968]
- N-ethylmaleimide (complete inhibition at 0.2 M); Staphylococcus epidermidis [Wickus 1973]
- Ni2+; Wolbachia sp. [Shahab 2014]
- orientin (mixed type inhibition); Fusobacterium nucleatum subsp. nucleatum [Kumar 2017]
- oxalic acid (i.e. AB-00005001); Escherichia coli [Boulhissa 2020]
- oxamic acid (i.e. ZINC04658565); Escherichia coli [Boulhissa 2020]
- p-chloromercuribenzoate; Enterobacter cloacae [Gunetileke 1968]
- PEP 1354 peptide (competitive inhibitor); Pseudomonas aeruginosa [Molina-Lopez 2006]
- PGE-553828 (competitive against UDP-GlcNAc; inhibition mechanism, kinetics); Escherichia coli [Dai 2002]
- phosphoenol-2-ketovalerate; Enterobacter cloacae [Anwar 1980]
- phosphoenolpyruvate (about 65% residual activity at 2.5 mM); Wolbachia sp. [Shahab 2014]
- phosphonomycin (i.e. L-cis-2-epoxypropylphosphonic acid; inhibitor binding site is distinct from active site; irreversible inactivation, requires the presence of UDP-GlcNAc); Escherichia coli [Venkateswaran 1973]
- phosphonomycin (irreversible inactivation, requires the presence of UDP-GlcNAc); Escherichia coli [Marquardt 1992]
- pyrazolopyrimidine (reversible inhibitor); Enterobacter cloacae, Escherichia coli, Mycobacterium tuberculosis, Pseudomonas aeruginosa, Staphylococcus aureus, Streptococcus pneumoniae [Gautam 2011]
- quercetin-3-O-D-glucuronide (uncompetitive inhibition); Fusobacterium nucleatum subsp. nucleatum [Kumar 2017]
- RWJ-110192; Mycobacterium tuberculosis [Babajan 2011]
- RWJ-110192 (reversible inhibitor); Enterobacter cloacae, Escherichia coli, Mycobacterium tuberculosis, Pseudomonas aeruginosa, Staphylococcus aureus, Streptococcus pneumoniae [Gautam 2011]
- RWJ-140998; Mycobacterium tuberculosis [Babajan 2011]
- RWJ-140998 (irreversible inhibitor); Enterobacter cloacae, Escherichia coli, Mycobacterium tuberculosis, Pseudomonas aeruginosa, Staphylococcus aureus, Streptococcus pneumoniae [Gautam 2011]
- RWJ-3981; Mycobacterium tuberculosis, Escherichia coli [Babajan 2011, Hrast 2014]
- RWJ-3981 (irreversible inhibitor); Enterobacter cloacae, Escherichia coli, Mycobacterium tuberculosis, Pseudomonas aeruginosa, Staphylococcus aureus, Streptococcus pneumoniae [Gautam 2011]
- T6361; Mycobacterium tuberculosis, Acinetobacter baumannii, Escherichia coli, Fusobacterium nucleatum subsp. nucleatum [Babajan 2011, Kaur 2013, Hrast 2014, Kumar 2017]
- T6361 (competitive inhibition); Enterobacter cloacae, Escherichia coli, Mycobacterium tuberculosis, Pseudomonas aeruginosa, Staphylococcus aureus, Streptococcus pneumoniae [Gautam 2011]
- T6362; Enterobacter cloacae, Mycobacterium tuberculosis [Eschenburg 2005a, Babajan 2011]
- T6362 (competitive inhibition); Enterobacter cloacae, Escherichia coli, Mycobacterium tuberculosis, Pseudomonas aeruginosa, Staphylococcus aureus, Streptococcus pneumoniae [Gautam 2011]
- Tartronic acid (i.e. ZINC901335); Escherichia coli [Boulhissa 2020]
- terreic acid; Escherichia coli [Hrast 2014]
- terreic acid (irreversible inhibitor); Enterobacter cloacae, Escherichia coli, Mycobacterium tuberculosis, Pseudomonas aeruginosa, Staphylococcus aureus, Streptococcus pneumoniae [Gautam 2011]
- thimerosal; Enterobacter cloacae, Escherichia coli, Mycobacterium tuberculosis, Pseudomonas aeruginosa, Staphylococcus aureus, Streptococcus pneumoniae [Gautam 2011]
- thimerosal (inhibitor covalently modifies the cysteine residue near the active site-loop of MurA, modification changes the open conformation of MurA to a more closed configuration, when compound is incubated for 30 min with dithiothreitol, its inhibitory activity against Haemophilus influenzae MurA is completely eliminated); Haemophilus influenzae [Jin 2009]
- thiram; Enterobacter cloacae, Escherichia coli, Mycobacterium tuberculosis, Pseudomonas aeruginosa, Staphylococcus aureus, Streptococcus pneumoniae [Gautam 2011]
- thiram (inhibitor covalently modifies the cysteine residue near the active site-loop of MurA, modification changes the open conformation of MurA to a more closed configuration, when compound is incubated for 30 min with dithiothreitol, its inhibitory activity against Haemophilus influenzae MurA is completely eliminated); Haemophilus influenzae [Jin 2009]
- Trypsin (wild-type and mutant C115S, no protection via individually binding of substrates or inhibitor fosfomycin, but via binding of both, the 2 substrates and inhibitor fosfomycin); Enterobacter cloacae [Krekel 1999]
- tulipaline A; Enterobacter cloacae, Escherichia coli, Mycobacterium tuberculosis, Pseudomonas aeruginosa, Staphylococcus aureus, Streptococcus pneumoniae [Gautam 2011]
- tulipaline B; Enterobacter cloacae, Escherichia coli, Mycobacterium tuberculosis, Pseudomonas aeruginosa, Staphylococcus aureus, Streptococcus pneumoniae [Gautam 2011]
- UDP-N-acetylmuramic acid; Staphylococcus epidermidis, Escherichia coli [Wickus 1973, Jackson 2009]
- UDP-N-acetylmuramic acid (competitive with phosphate); Escherichia coli [Mizyed 2005]
- UDP-N-acetylmuramic acid (weak); Escherichia coli [Venkateswaran 1973]
- UDP-N-acetylmuramic acid-L-Ala (weak); Escherichia coli [Venkateswaran 1973]
- UDP-N-acetylmuramic acid-L-Ala-D-Glu (no inhibition); Staphylococcus epidermidis [Wickus 1973]
- UDP-N-acetylmuramic acid-L-Ala-D-Glu (weak); Escherichia coli [Venkateswaran 1973]
- UDP-N-acetylmuramyl-L-Ala-D-Glu-meso-alpha,epsilon-diaminopimelic acid; Bacillus cereus [Venkateswaran 1973]
- UDP-N-acetylmuramyl-L-Ala-D-Glu-meso-alpha,epsilon-diaminopimelic acid (above 1 mM); Escherichia coli [Venkateswaran 1973]
- UDP-N-acetylmuramyl-L-Ala-D-Glu-meso-alpha,epsilon-diaminopimelic acid (inhibitor binding site is distinct from active site); Enterobacter cloacae [Zemell 1975a]
- uridine diphospho-N-acetylmuramyl-L-Ala-D-gamma-Glu-meso-alpha,epsilon-diaminopimelic-acid-D-Ala-D-Ala; Bacillus cereus [Venkateswaran 1973]
- uridine diphospho-N-acetylmuramyl-L-Ala-D-gamma-Glu-meso-alpha,epsilon-diaminopimelic-acid-D-Ala-D-Ala (above 1 mM); Escherichia coli [Venkateswaran 1973]
- uridine diphospho-N-acetylmuramyl-L-Ala-D-gamma-Glu-meso-alpha,epsilon-diaminopimelic-acid-D-Ala-D-Ala (inhibitor binding site is distinct from active site); Enterobacter cloacae [Zemell 1975a]
- ZINC11784805; Mycobacterium tuberculosis [Alhaji Isa 2018]
- ZINC11870141; Mycobacterium tuberculosis [Alhaji Isa 2018]
- ZINC11911651; Mycobacterium tuberculosis [Alhaji Isa 2018]
- ZINC11996545; Mycobacterium tuberculosis [Alhaji Isa 2018]
- ZINC12029128; Mycobacterium tuberculosis [Alhaji Isa 2018]
- ZINC12217441; Mycobacterium tuberculosis [Alhaji Isa 2018]
- ZINC12247644; Mycobacterium tuberculosis [Alhaji Isa 2018]
- ZINC12283251; Mycobacterium tuberculosis [Alhaji Isa 2018]
- ZINC14531471; Mycobacterium tuberculosis [Alhaji Isa 2018]
- ZINC14538153; Mycobacterium tuberculosis [Alhaji Isa 2018]
- ZINC14541533; Mycobacterium tuberculosis [Alhaji Isa 2018]
- ZINC14733773; Mycobacterium tuberculosis [Alhaji Isa 2018]
- ZINC14742779; Mycobacterium tuberculosis [Alhaji Isa 2018]
- ZINC15072755; Mycobacterium tuberculosis [Alhaji Isa 2018]
- ZINC19334116; Mycobacterium tuberculosis [Alhaji Isa 2018]
- ZINC19731417; Mycobacterium tuberculosis [Alhaji Isa 2018]
- ZINC20038502; Mycobacterium tuberculosis [Alhaji Isa 2018]
- ZINC20256175; Mycobacterium tuberculosis [Alhaji Isa 2018]
- ZINC633838; Mycobacterium tuberculosis [Alhaji Isa 2018]
- Zn2+ (metal ions do not enhance the activity of enzymes, activity is inhibited by 10 mM); Escherichia coli, Pseudomonas aeruginosa [Dube 2010]

Enzyme: EC 2.5.1.7: UDP-N-acetylglucosamine 1-carboxyvinyltransferase.

References:
[Gunetileke 1968] Gunetileke, K.G.; Anwar, R.A. Biosynthesis of uridine diphospho-N-acetylmuramic acid. II. Purification and properties of pyruvate-uridine diphospho-N-acetylglucosamine transferase and characterization of uridine diphospho-N-acetylenopyruvylglucosamine (1968), J. Biol. Chem., 243, 5770-5778.
[Zemell 1975a] Zemell, R.I.; Anwar, R.A. Pyruvate-uridine diphospho-N-acetylglucosamine transferase. Purification to homogeneity and feedback inhibition (1975), J. Biol. Chem., 250, 3185-3192.
[Zemell 1975b] Zemell, R.I.; Anwar, R.A. Mechanism of pyruvate-uridine diphospho-N-acetylglucosamine transferase. Evidence for an enzyme-enolpyruvate intermediate (1975), J. Biol. Chem., 250, 4959-4964.
[Venkateswaran 1973] Venkateswaran, P.S.; Lugtenberg, E.J.J.; Wu, H.C. Inhibition of phosphoenolpyruvate:uridine diphosphate N-acetylglucosamine enolpyruvyltransferase by uridine diphosphate N-acetylmuramyl peptides (1973), Biochim. Biophys. Acta, 293, 570-574.
[Wickus 1973] Wickus, G.G.; Strominger, J.L. Partial purification and properties of the pyruvate-uridine diphospho-N-acetylglucosamine transferase from Staphylococcus epidermidis (1973), J. Bacteriol., 113, 287-290.
[Marquardt 1992] Marquardt, J.L.; Siegele, D.A.; Kolter, R.; Walsh, C.T. Cloning and sequencing of Escherichia coli murZ and purification of its product, a UDP-N-acetylglucosamine enolpyruvyl transferase (1992), J. Bacteriol., 174, 5748-5752.
[Anwar 1980] Anwar, R.A.; Vlaovic, M. Effect of phosphoenolpyruvate analogs on the activity of enoylpyruvate transferase and the effect of UDP-N-acetylglucosamine on the reactivity of the active site SH group (1980), Biochim. Biophys. Acta, 616, 389-394.
[Kim 1995a] Kim, D.H.; Lees, W.J.; Walsh, C.T. Stereochemical analysis of the tetrahedral adduct formed at the active site of UDP-GlcNAc enolpyruvyl transferase from the pseudosubstrates, (E)- and (Z)-3-fluorophosphoenolpyruvate, in D2O (1995), J. Am. Chem. Soc., 117, 6380-6381.
[Kim 1995b] Kim, D.H.; Lees, W.J.; Haley, T.M.; Walsh, C.T. Kinetic characterization of the inactivation of UDP-GlcNAc enolpyruvyl transferase by (Z)-3-fluorophosphoenolpyruvate: evidence for two oxocarbenium ion intermediates in enolpyruvyl transfer catalysis (1995), J. Am. Chem. Soc., 117, 1494-1502.
[Kim 1996] Kim, D.H.; Lees, W.J.; Kempsell, K.E.; Lane, W.S.; Duncan, K.; Walsh, C.T. Characterization of a Cys115 to Asp substitution in the Escherichia coli cell wall biosynthetic enzyme UDP-GlcNAc enolpyruvyl transferase (MurA) that confers resistance to inactivation by the antibiotic fosfomycin (1996), Biochemistry, 35, 4923-4928.
[Skarzynski 1996] Skarzynski, T.; Mistry, A.; Wonacott, A.; Hutchinson, S.E.; Kelly, V.A.; Duncan, K. Structure of UDP-N-acetylglucosamine enolpyruvyl transferase, and enzyme essential for the synthesis of bacterial peptidoglycan, complexed with substrate UDP-N-acetylglucosamine and the drug fosfomycin (1996), Structure, 4, 1465-1474.
[Krekel 1999] Krekel, F.; Oecking, C.; Amrhein, N.; Macheroux, P. Substrate and inhibitor-induced conformational changes in the structurally related enzymes UDP-N-acetylglucosamine enolpyruvyl transferase (MurA) and 5-enolpyruvylshikimate 3-phosphate synthase (EPSPS) (1999), Biochemistry, 38, 8864-8878.
[Samland 1999] Samland, A.K.; Amrhein, N.; Macheroux, P. Lysine 22 in UDP-N-acetylglucosamine enolpyruvyl transferase from Enterobacter cloacae is crucial for enzymatic activity and the formation of covalent adducts with the substrate phosphoenolpyruvate and the antibiotic fosfomycin (1999), Biochemistry, 38, 13162-13169.
[Krekel 2000] Krekel, F.; Samland, A.K.; Macheroux, P.; Amrhein, N.; Evans, J.N.S. Determination of the pKa value of C115 in MurA (UDP-N-acetylglucosamine enolpyruvyltransferase) from Enterobacter cloacae (2000), Biochemistry, 39, 12671-12677.
[Dai 2002] Dai, H.J.; Parker, C.N.; Bao, J.J. Characterization and inhibition study of MurA enzyme by capillary electrophoresis (2002), J. Chromatogr. B, 766, 123-132.
[McCoy 2003] McCoy, A.J.; Sandlin, R.C.; Maurelli, A.T. In vitro and in vivo functional activity of Chlamydia MurA, a UDP-N-acetylglucosamine enolpyruvyl transferase involved in peptidoglycan synthesis and fosfomycin resistance (2003), J. Bacteriol., 185, 1218-1228.
[Mizyed 2005] Mizyed, S.; Oddone, A.; Byczynski, B.; Hughes, D.W.; Berti, P.J. UDP-N-acetylmuramic acid (UDP-MurNAc) is a potent inhibitor of MurA (enolpyruvyl-UDP-GlcNAc synthase) (2005), Biochemistry, 44, 4011-4017.
[Thomas 2004] Thomas, A.M.; Ginj, C.; Jelesarov, I.; Amrhein, N.; Macheroux, P. Role of K22 and R120 in the covalent binding of the antibiotic fosfomycin and the substrate-induced conformational change in UDP-N-acetylglucosamine enolpyruvyl transferase (2004), Eur. J. Biochem., 271, 2682-2690.
[Eschenburg 2005a] Eschenburg, S.; Priestman, M.A.; Abdul-Latif, F.A.; Delachaume, C.; Fassy, F.; Schonbrunn, E. A novel inhibitor that suspends the induced fit mechanism of UDP-N-acetylglucosamine enolpyruvyl transferase (MurA) (2005), J. Biol. Chem., 280, 14070-14075.
[Eschenburg 2005b] Eschenburg, S.; Priestman, M.; Schoenbrunn, E. Evidence that the fosfomycin target Cys115 in UDP-N-acetylglucosamine enolpyruvyl transferase (MurA) is essential for product release (2005), J. Biol. Chem., 280, 3757-3763.
[Klein 2006] Klein, C.D.; Bachelier, A. Molecular modeling and bioinformatical analysis of the antibacterial target enzyme MurA from a drug design perspective (2006), J. Comput. Aided Mol. Des., 20, 621-628.
[Molina-Lopez 2006] Molina-Lopez, J.; Sanschagrin, F.; Levesque, R.C. A peptide inhibitor of MurA UDP-N-acetylglucosamine enolpyruvyl transferase: the first committed step in peptidoglycan biosynthesis (2006), Peptides, 27, 3115-3121.
[Kedar 2008] Kedar, G.C.; Brown-Driver, V.; Reyes, D.R.; Hilgers, M.T.; Stidham, M.A.; Shaw, K.J.; Finn, J.; Haselbeck, R.J. Comparison of the essential cellular functions of the two murA genes of Bacillus anthracis (2008), Antimicrob. Agents Chemother., 52, 2009-2013.
[Dunsmore 2008] Dunsmore, C.J.; Miller, K.; Blake, K.L.; Patching, S.G.; Henderson, P.J.; Garnett, J.A.; Stubbings, W.J.; Phillips, S.E.; Palestrant, D.J.; Angeles, J.D.; Leeds, J.A.; Chopra, I.; Fishwick, C.W. 2-Aminotetralones: novel inhibitors of MurA and MurZ (2008), Bioorg. Med. Chem. Lett., 18, 1730-1734.
[Steinbach 2008] Steinbach, A.; Scheidig, A.J.; Klein, C.D. The unusual binding mode of cnicin to the antibacterial target enzyme MurA revealed by X-ray crystallography (2008), J. Med. Chem., 51, 5143-5147.
[Jackson 2009] Jackson, S.G.; Zhang, F.; Chindemi, P.; Junop, M.S.; Berti, P.J. Evidence of kinetic control of ligand binding and staged product release in MurA (enolpyruvyl UDP-GlcNAc synthase)-catalyzed reactions (2009), Biochemistry, 48, 11715-11723.
[Jin 2009] Jin, B.S.; Han, S.G.; Lee, W.K.; Ryoo, S.W.; Lee, S.J.; Suh, S.W.; Yu, Y.G. Inhibitory mechanism of novel inhibitors of UDP-N-acetylglucosamine enolpyruvyl transferase from Haemophilus influenzae (2009), J. Microbiol. Biotechnol., 19, 1582-1589.
[Blake 2009] Blake, K.L.; ONeill, A.J.; Mengin-Lecreulx, D.; Henderson, P.J.; Bostock, J.M.; Dunsmore, C.J.; Simmons, K.J.; Fishwick, C.W.; Leeds, J.A.; Chopra, I. The nature of Staphylococcus aureus MurA and MurZ and approaches for detection of peptidoglycan biosynthesis inhibitors (2009), Mol. Microbiol., 72, 335-343.
[Dube 2010] Dube, S.; Nanda, K.; Rani, R.; Kaur, N.; Nagpal, J.; Upadhyay, D.; Cliffe, I.; Saini, K.; Purnapatre, K. UDP-N-acetylglucosamine enolpyruvyl transferase from Pseudomonas aeruginosa (2010), World J. Microbiol. Biotechnol., 26, 1623-1629.
[Bensen 2012] Bensen, D.C.; Rodriguez, S.; Nix, J.; Cunningham, M.L.; Tari, L.W. Structure of MurA (UDP-N-acetylglucosamine enolpyruvyl transferase) from Vibrio fischeri in complex with substrate UDP-N-acetylglucosamine and the drug fosfomycin (2012), Acta Crystallogr. Sect. F, 68, 382-385.
[Gautam 2011] Gautam, A.; Rishi, P.; Tewari, R. UDP-N-acetylglucosamine enolpyruvyl transferase as a potential target for antibacterial chemotherapy: recent developments (2011), Appl. Microbiol. Biotechnol., 92, 211-225.
[Cheng 2013] Cheng, G.; Hu, Y.; Lu, N.; Li, J.; Wang, Z.; Chen, Q.; Zhu, B. Identification of a novel fosfomycin-resistant UDP-N-acetylglucosamine enolpyruvyl transferase (MurA) from a soil metagenome (2013), Biotechnol. Lett., 35, 273-278.
[Han 2011] Han, S.; Jin, B.; Lee, W.; Yu, Y. Kinetic properties of wild-type and C117D mutant UDP-N-acetylglucosamine enolpyruvyl transferase (MurA) from Haemophilus influenzae (2011), Bull. Korean Chem. Soc., 32, 2549-2552.
[Babajan 2011] Babajan, B.; Chaitanya, M.; Rajsekhar, C.; Gowsia, D.; Madhusudhana, P.; Naveen, M.; Chitta, S.K.; Anuradha, C.M. Comprehensive structural and functional characterization of Mycobacterium tuberculosis UDP-NAG enolpyruvyl transferase (Mtb-MurA) and prediction of its accurate binding affinities with inhibitors (2011), Interdiscip. Sci., 3, 204-216.
[Miller 2010] Miller, K.; Dunsmore, C.J.; Leeds, J.A.; Patching, S.G.; Sachdeva, M.; Blake, K.L.; Stubbings, W.J.; Simmons, K.J.; Henderson, P.J.; De Los Angeles, J.; Fishwick, C.W.; Chopra, I. Benzothioxalone derivatives as novel inhibitors of UDP-N-acetylglucosamine enolpyruvyl transferases (MurA and MurZ) (2010), J. Antimicrob. Chemother., 65, 2566-2573.
[Zhu 2012] Zhu, J.Y.; Yang, Y.; Han, H.; Betzi, S.; Olesen, S.H.; Marsilio, F.; Schoenbrunn, E. Functional consequence of covalent reaction of phosphoenolpyruvate with UDP-N-acetylglucosamine 1-carboxyvinyltransferase (MurA) (2012), J. Biol. Chem., 287, 12657-12667.
[Kaur 2013] Kaur, N.; Khokhar, M.; Jain, V.; Bharatam, P.V.; Sandhir, R.; Tewari, R. Identification of druggable targets for Acinetobacter baumannii via subtractive genomics and plausible inhibitors for MurA and MurB (2013), Appl. Biochem. Biotechnol., 171, 417-436.
[Hrast 2014] Hrast, M.; Sosic, I.; Sink, R.; Gobec, S. Inhibitors of the peptidoglycan biosynthesis enzymes MurA-F (2014), Bioorg. Chem., 55, 2-15.
[Shigetomi 2013] Shigetomi, K.; Olesen, S.H.; Yang, Y.; Mitsuhashi, S.; Schoenbrunn, E.; Ubukata, M. MurA as a primary target of tulipalin B and 6-tuliposide B (2013), Biosci. Biotechnol. Biochem., 77, 2517-2519.
[Han 2013] Han, S.G.; Lee, W.K.; Jin, B.S.; Lee, K.I.; Lee, H.H.; Yu, Y.G. Identification of novel irreversible inhibitors of UDP-N-acetylglucosamine enolpyruvyl transferase (MurA) from Haemophilus influenzae (2013), J. Microbiol. Biotechnol., 23, 329-334.
[Shahab 2014] Shahab, M.; Verma, M.; Pathak, M.; Mitra, K.; Misra-Bhattacharya, S. Cloning, expression and characterization of UDP-N-acetylglucosamine enolpyruvyl transferase (MurA) from Wolbachia endosymbiont of human lymphatic filarial parasite Brugia malayi (2014), PLoS ONE, 9, e99884.
[Xu 2014] Xu, L.; Wu, D.; Liu, L.; Zheng, Q.; Song, Y.; Ye, L.; Sha, S.; Kang, J.; Xin, Y.; Ma, Y. Characterization of mycobacterial UDP-N-acetylglucosamine enolpyruvyle transferase (MurA) (2014), Res. Microbiol., 165, 91-101.
[Lima 2017] Lima, A.H.; Dos Santos, A.M.; Alves, C.N.; Lameira, J. Computed insight into a peptide inhibitor preventing the induced fit mechanism of MurA enzyme from Pseudomonas aeruginosa (2017), Chem. Biol. Drug Des., 89, 599-607 .
[Boulhissa 2020] Boulhissa, I.; Chikhi, A.; Bensegueni, A.; Ghattas, M.A.; Mokrani, E.H.; Alrawashdeh, S.; Eddin Obaid, D.E. Investigation for new inhibitors of UDP-N-acetylglucosamine enolpyruvyl transferase (MurA) by virtual screening with antibacterial sssessment (2020), Curr. Comput. Aided Drug Des., 17, 214-224.
[Alhaji Isa 2018] Alhaji Isa, M.; Majumdar, R.; Haider, S.; Kandasamy, S. Molecular modelling and dynamic simulation of UDP-N-acetylglucosamine 1-carboxyvinyltransferase (MurA) from Mycobacterium tuberculosis using in silico approach (2018), Inform. Med. Unlocked, 12, 56-66 .
[Sonkar 2017] Sonkar, A.; Shukla, H.; Shukla, R.; Kalita, J.; Pandey, T.; Tripathi, T. UDP-N-Acetylglucosamine enolpyruvyl transferase (MurA) of Acinetobacter baumannii (AbMurA) Structural and functional properties (2017), Int. J. Biol. Macromol., 97, 106-114 .
[Mihalovits 2019] Mihalovits, L.M.; Ferenczy, G.G.; Keseru, G.M. Catalytic mechanism and covalent inhibition of UDP-N-acetylglucosamine enolpyruvyl transferase (MurA) Implications to the design of novel antibacterials (2019), J. Chem. Inf. Model., 59, 5161-5173 .
[Kumar 2017] Kumar, A.; Saranathan, R.; Prashanth, K.; Tiwary, B.K.; Krishna, R. Inhibition of the MurA enzyme in Fusobacterium nucleatum by potential inhibitors identified through computational and in vitro approaches (2017), Mol. Biosyst., 13, 939-954 .